MNXR177905: RXN66-16.c

Reaction: NAD(P) (MNXM137) + 4alpha-hydroxyformyl-4beta-methyl-5alpha-cholest-8-en-3beta-ol (MNXM726079) + 2 H2O (WATER) = NAD(P)H (MNXM162231) + 4alpha-hydroxymethyl-4beta-methyl-5alpha-cholest-8-en-3beta-ol (MNXM726095) + O2 (MNXM735438)
Not balanced or not checked.
Compounds:
- NAD(P) (MNXM137; metacycM:NAD-P-OR-NOP), C21H25N7O14P2*, charge -1, SMILES [*]O[C@@H]1[C@H](O)[C@@H](COP(=O)([O-])OP(=O)([O-])OC[C@H]2O[C@@H]([N+]3=CC=CC(C(N)=O)=C3)[C@H](O)[C@@H]2O)O[C@H]1N1C=NC2=C(N)N=CN=C21
- 4alpha-hydroxyformyl-4beta-methyl-5alpha-cholest-8-en-3beta-ol (MNXM726079; chebi:87046), C29H48O2, charge 0, SMILES CC(C)CCC[C@@H](C)[C@H]1CC[C@H]2C3=C(CC[C@]12C)[C@@]1(C)CC[C@H](O)[C@@](C)(C=O)[C@@H]1CC3
- H2O (WATER; mnx:WATER), H2O, charge 0, SMILES [H]O[H]
- NAD(P)H (MNXM162231; metacycM:NADH-P-OR-NOP), C21H26N7O14P2*, charge -2, SMILES [*]O[C@@H]1[C@H](O)[C@@H](COP(=O)([O-])OP(=O)([O-])OC[C@H]2O[C@@H](N3C=CCC(C(N)=O)=C3)[C@H](O)[C@@H]2O)O[C@H]1N1C=NC2=C1N=CN=C2N
- 4alpha-hydroxymethyl-4beta-methyl-5alpha-cholest-8-en-3beta-ol (MNXM726095; chebi:87045), C29H50O2, charge 0, SMILES CC(C)CCC[C@@H](C)[C@H]1CC[C@H]2C3=C(CC[C@]12C)[C@@]1(C)CC[C@H](O)[C@@](C)(CO)[C@@H]1CC3
- O2 (MNXM735438; chebi:15379), O2, charge 0, SMILES O=O
EC numbers: 1.14.13.72 (Transferred entry: 1.14.18.9)

The same reaction in each source database:
- ModelSEED rxn26806 (RXN66-16.c): O2 + H+ + 4alpha-hydroxymethyl-4beta-methyl-5alpha-cholesta-8-en-3beta-ol + NADH-P-OR-NOP = 2 H2O + 4alpha-formyl-4beta-methyl-5alpha-cholesta-8-en-3beta-ol + NAD-P-OR-NOP
- ModelSEED rxn26809 (RXN66-16.e): O2 + H+ + 4alpha-hydroxymethyl-4beta-methyl-5alpha-cholesta-8-en-3beta-ol + NADH-P-OR-NOP = 2 H2O + 4alpha-formyl-4beta-methyl-5alpha-cholesta-8-en-3beta-ol + NAD-P-OR-NOP
- ModelSEED rxn26812 (RXN66-16.r): O2 + H+ + 4alpha-hydroxymethyl-4beta-methyl-5alpha-cholesta-8-en-3beta-ol + NADH-P-OR-NOP = 2 H2O + 4alpha-formyl-4beta-methyl-5alpha-cholesta-8-en-3beta-ol + NAD-P-OR-NOP
